Data on one enzyme class from the literature (BRENDA) (part 8 of 9)
Reaction: phosphoenolpyruvate + 3-phosphoshikimate = phosphate + 5-O-(1-carboxyvinyl)-3-phosphoshikimate

Crystal structure (continued):
- wild-type in presence of 5 mM inhibitor (3R,4S,5R)-5-[(2R)-1,1-difluoro-3-hydroxy-3-oxo-2-phosphonooxy-propan-2-yl]oxy-4-hydroxy-3-phosphonooxy-cyclohexene-1-carboxylic acid (2F-TI, PDB: 2PQB) or (3R,4S,5R)-4-hydroxy-5-[(2R)-1-hydroxy-1-oxo-2-phosphono-propan-2-yl]oxy-3-phosphonooxy-cyclohexene-1-carboxylic acid (RP-TI, PDB: 2PQC), and mutant A100G in presence of 5 mM inhibitor 2F-TI (PDB: 2PQD): 2F-TI-binding induces only slight shift of Glu354 side chain but substantial conformational change of 2F-TI molecule that is independent of residue 100 but mediated by residue Thr101 and due to rigidity of active site, RP-TI-binding induces slight movement of Glu354 side chain and occurs via salt bridge with residue Arg128 but does not alter enzymes backbone compared to the shikimate 3-phosphate bound enzyme, crystals: space group P2(1), unit cell parameters: a: 62.8-63.4, b: 44.9-45.0, c: 77.1-77.6, beta: 106.1-106.3°, hanging-drop vapour-diffusion, ammonium sulfate conditions, molecular replacement using PDB: 2GG6 as model, co-crystallization with (3R,4S,5R)-4-hydroxy-5-[(2S)-1-hydroxy-1-oxo-2-phosphono-propan-2-yl]oxy-3-phosphonooxy-cyclohexene-1-carboxylic acid (SP-TI) not succeeded, docking of SP-TI into substrate- or inhibitor-bound structures indicates low electrostatic interactions between enzyme and inhibitor; Agrobacterium sp. [Funke 2007]

Cloning:
- amplified by 3 and 5 RACE on total RNA according to an EST found in Dunaliella salina cDNA library, cloned into pMD18-T for sequencing, cloned in pGEX-4T-1 for expression as mature protein (lacking N-terminal 70 amino acids long transit peptide) in Escherichia coli JM109 or EPSP synthase gene deleted Escherichia coli strain ER2799; Dunaliella salina [Yi 2007]
- by PCR from genomic DNA of strain A1501 and error-prone PCR on full-length EPSPS gene, in pACYC184 for transformation and complementation analyses in aroA-inactive mutant Escherichia coli AKM4188, or in pET-28a for expression in Escherichia coli BL21; Pseudomonas stutzeri [Liang 2008]
- coding sequence of CaEPSPS gene is successfully subcloned in a plasmid-Escherichia coli system (pET-32a), and the cells containing the plasmid carrying the CaEPSPS gene exhibit enhanced tolerance to herbicide glyphosate, compared to the control; Camptotheca acuminata [Gong 2006]
- Escherichia coli structural gene aroA; Escherichia coli [Lewendon 1987, Duncan 1984]
- expressed as a His-tagged fusion protein; Escherichia coli [Berti 2009]
- expressed in Arabidopsis thaliana; Pantoea sp. [Liu 2018b]
- expressed in Arabidopsis thaliana ecotype Columbia; Alkaliphilus metalliredigens [Xing 2014]
- expressed in Escherichia coli; Zea mays [Herouet-Guicheney 2009]
- expressed in Escherichia coli AB2829 cells; Janibacter sp. [Yi 2016]
- expressed in Escherichia coli BL21 (DE3) cells and in Oryza sativa; Malus domestica [Tian 2013]
- expressed in Escherichia coli BL21(DE3) cells; Eleusine indica, Sinorhizobium fredii, Pseudomonas nitroreducens, Vibrio cholerae serotype O1, Coxiella burnetii, Acremonium sp. [Yu 2015, Wang 2014, Tan 2020, Light 2016, Liu 2018a]
- expressed in Escherichia coli BL21-CodonPlus (DE3)-RIL cells; Alcanivorax sp. [Zhang 2014]
- expressed in Escherichia coli Rosetta (DE3) cells; Acinetobacter baumannii [Sutton 2016]
- expressed in Escherichia coli strain AB2829; Isoptericola variabilis [Yi 2015]
- expressed in Escherichia coli strain BL21 (DE3) and Arabidopsis thaliana; Thermotoga maritima [Wang 2019]
- expressed in Escherichia coli strain BL21 and Isatis indigotica hairy roots; Strobilanthes cusia [Yu 2019]
- expressed in Escherichia coli strain TOP10 and Medicago sativa; uncultured soil bacterium [Yi 2018]
- expressed in Oryza sativa and Oryza rufipogon; Oryza sativa [Yang 2017b]
- expressed in Zea mays MZHG0JG; Zea mays [Matthews 2017]
- expression in Escherichia coli; Streptococcus pneumoniae, Dunaliella salina, Pseudomonas aeruginosa, Brucella anthropi, Halothermothrix orenii, Pseudomonas fluorescens, Bacillus cereus [Du 2000, Yi 2007, Vaithanomsat 2007a, Tian 2011, Tian 2012a, Zhou 2012, Tian 2012b]
- expression of the chimeric mutant aroA-M1, comprising N-terminal part of the Escherichia coli enzyme and the C-terminal part of the enzyme from Salmonella typhimurium in Escherichia coli strain XL1-Blue; Salmonella enterica subsp. enterica serovar Typhimurium [Wang 2003]
- expression of the chimeric mutant aroA-M1, comprising N-terminal part of the Escherichia coli enzyme and the C-terminal part of the enzyme from Salmonella typhimurium, and of T42M-aroA mutant in Escherichia coli strain BL21(DE3); Salmonella enterica subsp. enterica serovar Typhimurium [He 2003]
- expression of the wild-type enzyme and of the chimeric mutant aroA-M1, comprising N-terminal part of the Escherichia coli enzyme and the C-terminal part of the enzyme from Salmonella typhimurium in strain XL1-Blue; Escherichia coli [Wang 2003]
- expression of the wild-type enzyme, of the chimeric mutant aroA-M1, comprising N-terminal part of the Escherichia coli enzyme and the C-terminal part of the enzyme from Salmonella typhimurium, and of T42M-aroA mutant in strain BL21(DE3); Escherichia coli [He 2003]
- expression of wild-type and chimeras of Salmonella and Escherichia coli mutant enzymes in Escherichia coli; Escherichia coli [He 2001]
- expression of wild-type and chimeras of Salmonella typhimurium and Escherichia coli mutant enzymes in Escherichia coli; Salmonella enterica subsp. enterica serovar Typhimurium [He 2001]
- expression of wild-type and G96A mutant enzyme in Escherichia coli; Escherichia coli [Eschenburg 2002]
- expression of wild-type and R24D, P105S, H385L mutant enzymes in Escherichia coli; Bacillus subtilis [Majumder 1995]
- from genomic DNA, in cosmid vector for phage packaging and transfection in Escherichia coli JM101 or in vitro transposon mutagenesis and transformation in Escherichia coli XL1 Blue MRF, in pAX306 for transformation of Escherichia coli DH5alpha and XL1 Blue MRF, in pRSF1b for inducible expression in Escherichia coli, in pSB11 shuttle vector for integration into Agrobacterium tumefaciens LBA4404 (already harbouring pSB1) and subsequent transformation of positive Agrobacterium strains in maize embryo for generation of transgenic plants; Bacteria [Vande Berg 2008]
- from genomic DNA, in pUC18 for complementation studies in Escherichia coli strain AB2829 (aroA auxotroph), in pTrc99A for inducible expression in Escherichia coli AB 2829; Pseudomonas aeruginosa [Vaithanomsat 2007b]
- in pET24d for expression in Escherichia coli DE3; Escherichia coli [Haghani 2008]
- mutant enzyme G96A/A183T is transferred to Brassica napus via Agrobacterium-mediated transformation. Transgenic plants are resistant to glyphosate at a concentration of 10 mM whereas the non-transformed control plants are unable to survive 1 mM glyphosate; Escherichia coli [Kahrizi 2007]
- mutant G96A is expressed in Escherichia coli BL21 cells and Oryza sativa; Escherichia coli [Nasr Ramzi 2020]
- N-terminal fragment (until Phe295) of G2 EPSPS or the complete gene in pMEB2 (N-terminal of splicing domain of of DnaE intein, strain PCC6803) and C-terminus (from Thr296) of G2 EPSPS in pKEB12 (C-terminal of splicing domain of DnaE intein, strain PCC6803) for intein-mediated protein complementation and expression in Escherichia coli strain ER2799, complete G2 EPSPS gene, N-terminal and C-terminal fragments in pBI121 for introduction into Agrobacterium sp. strain LBA4404 and transformation in Nicotiana tabacum variant NC89 for generation of transgenic plants; Pseudomonas fluorescens [Dun 2007]
- overexpressed as a His-tagged fusion protein; Pseudomonas stutzeri [Li 2009]
- overexpressed in Escherichia coli; Escherichia coli [Funke 2009]
- overexpression in Escherichia coli; Escherichia coli, Mycobacterium tuberculosis [Jakeman 1998, Oliveira 2001, Priestman 2005a]
- overexpression in Escherichia coli strain BL21(DE3); Staphylococcus aureus [Priestman 2005b]
- overexpression of wild-type and mutant enzymes in strain BL21(DE3); Escherichia coli [Eschenburg 2003]
- overexpression of wild-type, His-tagged wild-type and several mutant enzymes in Escherichia coli; Escherichia coli [Mizyed 2003]
- subcloned from bacteriophage lambdapserC into multicopy plasmid pAT153 with subsequent transformation of Escherichia coli AB2829 CGSC2829 cells; Escherichia coli [Duncan 1984]
- wild-type and mutants in pET-24d for expression in Escherichia coli BL21(DE3); Escherichia coli [Healy-Fried 2007]

Purification:
- ammonium sulfate, anion exchange chromatography, gel filtration, chromatofocusing; Arthrospira platensis [Forlani 2001]
- ammonium sulfate, DEAE-cellulose, hydroxyapatite, phenylaggarose, Sephacryl S-200, isozymes I, II and III; Sorghum bicolor [Ream 1988]
- ammonium sulfate, DEAE-Sephacel, cellulose phosphate column, isoenzymes I and II; Zea mays [Forlani 1994]
- ammonium sulfate, DEAE-Sephacel, Mono Q, cellulose phosphate; Trichormus variabilis [Powell 1992]
- ammonium sulfate, DEAE-Sephacel, phenyl-Sepharose, cellulose phosphate; Pisum sativum [Mousdale 1987]
- DEAE-cellulose, CM-cellulose, partial purification; Nicotiana sylvestris [Rubin 1984]
- enzyme is part of multifunctional protein with distinct domains; Neurospora crassa [Lambert 1985, Gaertner 1972]
- from bacterial lysate by single step cobalt affinity chromatography followed by dialysis; Bacteria [Vande Berg 2008]
- from crude cell extracts by DEAE-sepharose anion-exchange chromatography (Pharmacia XK-16/40 column, elution with linear NaCl gradient), Superdex 200 gel filtration chromatography (Pharmacia Superdex 200 HR 10/30 column coupled to FPLC, pH 6.8), Resource Q anion-exchange chromatography (elution with linear NaCl gradient, pH 6.8); Pseudomonas aeruginosa [Vaithanomsat 2007b]
- from supernatant from 25% (w/v) ammonium sulfate precipitation of crude bacterial extracts, Q-sepharose anion exchange chromatography (NaCl gradient elution) and FPLC (Mono-Q column, NaCl gradient elution); Escherichia coli [Haghani 2008]
- glyphosate insensitve strain, ammonium sulfate, heat treatment, DEAE-cellulose, Sephadex G-75, cellulose phosphate, chromatofocusing; Klebsiella pneumoniae [Sost 1984]
- HisTrap nickel affinity column chromatography and HiPrep 26/60 Superdex gel filtration; Vibrio cholerae serotype O1, Coxiella burnetii [Light 2016]
- HiTrap column chromatography and Superdex 200 gel filtration; Acinetobacter baumannii [Sutton 2016]
- Ni-NTA column chromatography; Acremonium sp., Strobilanthes cusia [Liu 2018a, Yu 2019]
- Ni-NTA resin column chromatography; Eleusine indica [Yu 2015]
- Ni2+-NTA agarose affinity column chromatography; Thermotoga maritima [Wang 2019]
- Ni2+-NTA agarose column chromatography; Malus domestica [Tian 2013]
- Ni2+-NTA agarose column chromatography, and gel filtration; Sinorhizobium fredii [Wang 2014]
- recombinant enzyme; Escherichia coli [Stauffer 2001]
- recombinant enzyme from Escherichia coli strain BL21(DE3); Staphylococcus aureus [Priestman 2005b]
- recombinant enzyme, ammonium sulfate; Bacillus subtilis [Majumder 1995]
- recombinant enzyme, ammonium sulfate, DEAE-Sephacel, phenyl-Sepharose, phosphocellulose chromatography; Escherichia coli [Lewendon 1987]
- recombinant enzyme, ammonium sulfate, hydrophobic interaction chromatography, anion-exchange chromatography; Streptococcus pneumoniae [Du 2000]
- recombinant enzyme, Q-Sepharose, one step purification; Mycobacterium tuberculosis [Oliveira 2003]
- recombinant wild-type and G96A mutant enzyme; Escherichia coli [Eschenburg 2002]
- using an anion exchange Q-Sepharose column, ammonium sulfate precipitation using an equilibrated phenyl Sepharose column; Zea mays [Herouet-Guicheney 2009]
- using Ni-NTA chromatography; Pseudomonas stutzeri [Li 2009]

Renaturation:
- pellet from 80% (w/v) ammonium sulfate solution, resolubilization and dialysis against 5 mM sodium phosphate, pH 6.9; Mycobacterium tuberculosis [Marques 2008]

Application:
- agriculture (Arabidopsis thaliana transgenic plants expressing mutant E145G/N163H/N267S/P318R/M377V/M425T/P438L grow well in presence of 0.75 mM glyphosate, whereas Arabidopsis thaliana plants expressing wild-type enzyme grow only in presence of 0.25 mM glyphosate); Brucella anthropi [Tian 2011]
- agriculture (transgenic Arabidopsis thaliana plants expressing the enzyme from Bacillus cereus germinate well in presence of 1 mM glyphosate, while control plants do not germinate at 0.2 mM); Bacillus cereus [Tian 2012b]
- agriculture (transgenic Arabidopsis thaliana plants expressing the enzyme from Halothermothrix orenii are more resistant to glyphosate exposure than transgenic plants expressing the Escherichia coli enzyme and control plants); Halothermothrix orenii [Tian 2012a]
- agriculture (transgenic Arabidopsis thaliana plants expressing the enzyme from Pseudomonas fluorescens are more resistant to glyphosate exposure compared with wild-type); Pseudomonas fluorescens [Zhou 2012]
- agriculture (transgenic Arabidopsis thaliana plants expressing the enzyme from Rahnella aquatilis are more resistant to glyphosate exposure than plants expressing the Escherichia coli enzyme); Rahnella aquatilis [Peng 2012]
- biotechnology (conferring glyphosate tolerance in transgenic crop plants); Bacteria [Vande Berg 2008]
- biotechnology (glyphosate tolerance in bacteria); Dunaliella salina [Yi 2007]
- biotechnology (strain PCC6803 DnaE intein N-terminal and C-terminal splicing domains can reconstitute EPSPS activities and glyphosate resistance in plant); Pseudomonas fluorescens [Dun 2007]
- drug development (differential inhibition of class I and class II EPSPS by tetrahedral reaction intermediate-analogues possibly due to alteration of open-close transition during catalysis and/or upon inhibitor binding but not due to energy differences during complex formation); Staphylococcus aureus, Escherichia coli, Agrobacterium sp. [Funke 2007]
- drug development (more experimental data needed for effective structure-based drug design); Bacteria [Marques 2007]
- drug development (protonated enolpyruvylshikimate 3-phosphate (cation) intermediate as potential target for inhibitor design); Escherichia coli [Clark 2007]
- synthesis (enzyme is a target for development and synthesis of antimicrobial drugs); Escherichia coli [Priestman 2005a, Eschenburg 2003]

Enzyme: EC 2.5.1.19: 3-phosphoshikimate 1-carboxyvinyltransferase.
Names used:
- class II 5-enolpyruvylshikimate-3-phosphate synthases are less sensitive to glyphosate in contrary to class I 5-enolpyruvylshikimate-3-phosphate synthases which are highly sensitive to inhibition with glyphosate; Staphylococcus aureus [Priestman 2005b]
- enzyme belongs to the family of enolpyruvyl transferases; Escherichia coli [Eschenburg 2003]
- 3-phosphoshikimate 1-carboxyvinyl-transferase; Camptotheca acuminata, Pseudomonas nitroreducens [Gong 2006, Tan 2020]
- 3-phosphoshikimate 1-carboxyvinyltransferase; Neurospora crassa [Coggins 1987]
- 3-phosphoshikimate-1-carboxyvinyl-transferase; Alcanivorax sp. [Zhang 2014]
- 5-enol pyruvylshikimate 3-phosphate synthase; Isoptericola variabilis [Yi 2015]
- 5-enol-pyruvyl-shikimate-3-phosphate synthase; Synechococcus sp., Synechocystis sp., Nostoc sp., Calothrix sp., Desmonostoc muscorum, Lyngbya sp., Oscillatoria sp., Gloeothece sp., Fischerella muscicola, Gloeobacter violaceus, Arthrospira sp., Microcystis aeruginosa, Synechococcus elongatus, Chroococcidiopsis thermalis, Coleofasciculus chthonoplastes, Leptolyngbya boryana, Nostoc punctiforme, Rivularia sp. PCC 7116, Scytonema hofmannii, Tolypothrix sp., Limnospira fusiformis, Fischerella thermalis, Stanieria sp. PCC 7301, Cylindrospermum licheniforme, Cylindrospermum majus PCC 7604 [Forlani 2015]
- 5-enol-pyruvylshikimate 3-phosphate synthase; Pseudomonas aeruginosa, Janibacter sp. [Vaithanomsat 2007b, Yi 2016]
- 5-enol-pyruvylshikimate-3-phosphate synthase; Acinetobacter baumannii, Sinorhizobium fredii [Sutton 2016, Wang 2014]
- 5-enolpyruvylshikimate 3-phosphate synthase; Camptotheca acuminata, Escherichia coli, Bacteria, Pseudomonas nitroreducens, Populus trichocarpa [Gong 2006, Haghani 2008, Marques 2007, Healy-Fried 2007, Tan 2020, Xie 2018]
- 5-enolpyruvylshikimate 3-phosphate synthase (class I, glyphosate-sensitive); Escherichia coli [Funke 2007]
- 5-enolpyruvylshikimate 3-phosphate synthase (class II, glyphosate-tolerant); Staphylococcus aureus, Agrobacterium sp. [Funke 2007]
- 5-enolpyruvylshikimate-3-phosphate synthase; Escherichia coli, Salmonella enterica subsp. enterica serovar Typhimurium, Staphylococcus aureus, Amaranthus hybridus, Amaranthus palmeri, Amaranthus spinosus, Amaranthus tuberculatus, Amaranthus retroflexus, Amaranthus blitoides, Amaranthus viridis, Malus domestica, Eleusine indica, Strobilanthes cusia, Thermotoga maritima, Zea mays, Pantoea sp., uncultured soil bacterium, Arabidopsis thaliana, Oryza sativa [Priestman 2005a, He 2003, Priestman 2005b, Eschenburg 2003, Wang 2003, de Souza 2008, Wright 2016, Tian 2013, Yu 2015, Yu 2019, Wang 2019, Matthews 2017, Liu 2018b, Nasr Ramzi 2020, Yi 2018, Yang 2017a, Yang 2017b]
- 5-enolpyruvylshikimate-3phosphate synthase; Bacteria, plant [Vande Berg 2008]
- 5-enopyruvylshikimate-3-phosphate synthase; Alcanivorax sp., Alkaliphilus metalliredigens [Zhang 2014, Xing 2014]
- 5-enoylpyruvylshikimate 3-phosphate synthase; Pseudomonas stutzeri [Liang 2008]
- 5-enoylpyruvylshikimate-3-phosphate synthase; Acremonium sp. [Liu 2018a]
- A1501 EPSPS (class II EPSPS); Pseudomonas stutzeri [Liang 2008]
- AM79; uncultured soil bacterium [Yi 2018]
- AroA; Escherichia coli, Pseudomonas aeruginosa, Pseudomonas stutzeri, Acinetobacter baumannii, Alcanivorax sp., Alkaliphilus metalliredigens, Isoptericola variabilis, Janibacter sp., Sinorhizobium fredii, Acremonium sp., Thermotoga maritima, uncultured soil bacterium [Eschenburg 2003, Clark 2007, Haghani 2008, de Souza 2008, Vaithanomsat 2007b, Berti 2009, Li 2009, Sutton 2016, Zhang 2014, Xing 2014, Yi 2015, Yi 2016, Wang 2014, Liu 2018a, Wang 2019, Yi 2018]
- AroA(1398) (glyphosate-tolerant gene product from strain ATX1398 that lacks protein sequence hallmarks of class II EPSP synthases); Bacteria [Vande Berg 2008]
- AroA(A1501); Pseudomonas stutzeri [Liang 2008]
- AroA1398; Bacteria [Vande Berg 2008]
- CaEPSPS; Camptotheca acuminata [Gong 2006]
- cp4 epsps; Brassica napus [Song 2009]
- DsaroA; Dunaliella salina [Yi 2007]
- Dunaliella salina 5-enolpyruvylshikimate-3-phosphate synthase; Dunaliella salina [Yi 2007]
- Dunaliella salina EPSP synthase; Dunaliella salina [Yi 2007]
- E. coli EPSPS; Escherichia coli [Healy-Fried 2007]
- EcaroA; Escherichia coli [He 2003]
- enolpyruvylshikimate 3-phosphate synthase; Escherichia coli [Clark 2007]
- enolpyruvylshikimate phosphate synthase; Bacteria [Vande Berg 2008]
- enolpyruvylshikimate-3-phosphate synthase; Escherichia coli, Vibrio cholerae serotype O1, Coxiella burnetii [Clark 2007, Light 2016]
- EPSP synhthase; Sinorhizobium fredii [Wang 2014]

References:
[Coggins 1987] Coggins, J.R.; Duncan, K.; Anton, I.A.; Boocock, M.R.; Chaudhuri, S.; Lambert, J.M.; Lewendon, A.; Millar, G.; Mousdale, D.M.; Smith, D.D.S. The anatomy of a multifunctional enzyme (1987), Biochem. Soc. Trans., 15, 754-759.
[Lambert 1985] Lambert, J.M.; Boocock, M.R.; Coggins, J.R. The 3-dehydroquinate synthase activity of the pentafunctional arom enzyme complex of Neurospora crassa is Zn2+-dependent (1985), Biochem. J., 226, 817-829.
[Gaertner 1972] Gaertner, F.H. Purification of two multienzyme complexes in the aromatic-tryptophan pathway of Neurospora crassa (1972), Arch. Biochem. Biophys., 151, 277-284.
[Lewendon 1987] Lewendon, A.; Coggins, J.R. 3-Phosphoshikimate 1-carboxyvinyltransferase from Escherichia coli (1987), Methods Enzymol., 142, 342-348.
[Duncan 1984] Duncan, K.; Lewendon, A.; Coggins, J.R. The purification of 5-enolpyruvylshikimate 3-phosphate synthase from an overproducing strain of Escherichia coli (1984), FEBS Lett., 165, 121-127.
[Sost 1984] Sost, D.; Chulz, A.; Amrhein, N. Characterizaation of a glyphosphate-insensitive 5-enolpyruvylshikimic acid-3-phosphate synthase (1984), FEBS Lett., 173, 238-242.
[Powell 1992] Powell, H.A.; Kerby, N.W.; Rowell, P.; Mousdale, D.M.; Coggins, J.R. Purification and properties of a glyphosphat-tolerant 5-enolpyruvylshikimate 3-phosphate synthase from the cyanobacterium Anabaena variabilis (1992), Planta, 188, 484-490.
[Mousdale 1987] Mousdale, D.M.; Coggins, J.R. 3-phosphoshikimate 1-carboxyvinyltransferase from Pisum sativum (1987), Methods Enzymol., 142, 348-354.
[Ream 1988] Ream, J.E.; Steinrücken, H.C.; Porter, C.A.; Sikorski, J.A. Purificatioin and properties of 5-enolpyruvylshikimate-3-phosphate synthase from dark-grown seedlings of Sorghum bicolor (1988), Plant Physiol., 87, 232-238.
[Rubin 1984] Rubin, J.L.; Gaines, C.G.; Jensen, R.A. Glyphosphate inhibition of 5-enolpyruvylshikimate 3-phosphate synthase from suspension-cultured cells of Nicotiana silvestris (1984), Plant Physiol., 75, 839-845.
[Forlani 1994] Forlani, G.; Parisi, B.; Nielsen, E. 5-enol-Pyruvyl-shikimate-3-phosphate synthase from Zea Mays cultured cells. Purification and properties (1994), Plant Physiol., 105, 1107-1114.
[Majumder 1995] Majumder, K.; Selvapandiyan, A.; Fattah, F.A.; Arora, N.; Ahmad, S.; Bhatnagar, R.K. 5-Enolpyruvylshikimate-3-phosphate synthase of Bacillus subtilis is an allosteric enzyme. Analysis of Arg24 -> Asp, Pro105 -> Ser and His385 -> Lys mutations suggests a hidden phosphoenolpyruvate-binding site (1995), Eur. J. Biochem., 229, 99-106.
[Jakeman 1998] Jakeman, D.L.; Mitchell, D.J.; Shuttleworth, W.A.; Evans, J.N. On the mechanism of 5-enolpyruvylshikimate-3-phosphate synthase (1998), Biochemistry, 37, 12012-12019.
[Du 2000] Du, W.; Wallis, N.G.; Mazzulla, M.J.; Chalker, A.F.; Zhang, L.; Liu, W.S.; Kallender, H.; Payne, D.J. Characterization of Streptococcus pneumoniae 5-enolpyruvylshikimate 3-phosphate synthase and its activation by univalent cations (2000), Eur. J. Biochem., 267, 222-227.
[He 2001] He, M.; Yang, Z.Y.; Nie, Y.F.; Wang, J.; Xu, P. A new type of class I bacterial 5-enopyruvylshikimate-3-phosphate synthase mutants with enhanced tolerance to glyphosate (2001), Biochim. Biophys. Acta, 1568, 1-6.
[Forlani 2001] Forlani, G.; Campani, A. A dimeric 5-enol-pyruvyl-shikimate-3-phosphate synthase from the cyanobacterium Spirulina platensis (2001), New Phytol., 151, 443-450.
[Oliveira 2001] Oliveira, J.S.; Pinto, C.A.; Basso, L.A.; Santos, D.S. Cloning and Overexpression in Soluble Form of Functional Shikimate Kinase and 5-Enolpyruvylshikimate 3-Phosphate Synthase Enzymes from Mycobacterium tuberculosis (2001), Protein Expr. Purif., 22, 430-435.
[Stauffer 2001] Stauffer, M.E.; Young, J.K.; Evans, J.N.S. Shikimate-3-phosphate binds to the isolated N-terminal domain of 5-enolpyruvylshikimate-3-phosphate synthase (2001), Biochemistry, 40, 3951-3957.
[Eschenburg 2002] Eschenburg, S.; Healy, M.L.; Priestman, M.A.; Lushington, G.H.; Schonbrunn, E. How the mutation glycine96 to alanine confers glyphosate insensitivity to 5-enolpyruvyl shikimate-3-phosphate synthase from Escherichia coli (2002), Planta, 216, 129-135.
[Mizyed 2003] Mizyed, S.; Wright, J.E.; Byczynski, B.; Berti, P.J. Identification of the catalytic residues of AroA (Enolpyruvylshikimate 3-phosphate synthase) using partitioning analysis (2003), Biochemistry, 42, 6986-6995.
[Oliveira 2003] Oliveira, J.S.; Mendes, M.A.; Palma, M.S.; Basso, L.A.; Santos, D.S. One-step purification of 5-enolpyruvylshikimate-3-phosphate synthase enzyme from Mycobacterium tuberculosis (2003), Protein Expr. Purif., 28, 287-292.
[Priestman 2005a] Priestman, M.A.; Healy, M.L.; Becker, A.; Alberg, D.G.; Bartlett, P.A.; Lushington, G.H.; Schonbrunn, E. Interaction of phosphonate analogues of the tetrahedral reaction intermediate with 5-enolpyruvylshikimate-3-phosphate synthase in atomic detail (2005), Biochemistry, 44, 3241-3248.
[He 2003] He, M.; Nie, Y.F.; Xu, P. A T42M substitution in bacterial 5-enolpyruvylshikimate-3-phosphate synthase (EPSPS) generates enzymes with increased resistance to glyphosate (2003), Biosci. Biotechnol. Biochem., 67, 1405-1409.
[Priestman 2005b] Priestman, M.A.; Funke, T.; Singh, I.M.; Crupper, S.S.; Schonbrunn, E. 5-Enolpyruvylshikimate-3-phosphate synthase from Staphylococcus aureus is insensitive to glyphosate (2005), FEBS Lett., 579, 728-732.
[Eschenburg 2003] Eschenburg, S.; Kabsch, W.; Healy, M.L.; Schonbrunn, E. A new view of the mechanisms of UDP-N-acetylglucosamine enolpyruvyl transferase (MurA) and 5-enolpyruvylshikimate-3-phosphate synthase (AroA) derived from X-ray structures of their tetrahedral reaction intermediate states (2003), J. Biol. Chem., 278, 49215-49222.
[Wang 2003] Wang, H.Y.; Li, Y.F.; Xie, L.X.; Xu, P. Expression of a bacterial aroA mutant, aroA-M1, encoding 5-enolpyruvylshikimate-3-phosphate synthase for the production of glyphosate-resistant tobacco plants (2003), J. Plant Res., 116, 455-460.
[Clark 2007] Clark, M.E.; Berti, P.J. Enolpyruvyl activation by enolpyruvylshikimate-3-phosphate synthase (2007), Biochemistry, 46, 1933-1940.
[Gong 2006] Gong, Y.; Liao, Z.; Chen, M.; Guo, B.; Jin, H.; Sun, X.; Tang, K. Characterization of 5-enolpyruvylshikimate 3-phosphate synthase gene from Camptotheca acuminata (2006), Biol. Plant., 50, 542-550.
[Yi 2007] Yi, Y.; Qiao, D.; Bai, L.; Xu, H.; Li, Y.; Wang, X.; Cao, Y. Cloning, expression, and functional characterization of the Dunaliella salina 5-enolpyruvylshikimate-3-phosphate synthase gene in Escherichia coli (2007), J. Microbiol., 45, 153-157.
[Kahrizi 2007] Kahrizi, D.; Salmanian, A.H.; Afshari, A.; Moieni, A.; Mousavi, A. Simultaneous substitution of Gly96 to Ala and Ala183 to Thr in 5-enolpyruvylshikimate-3-phosphate synthase gene of E. coli (k12) and transformation of rapeseed (Brassica napus L.) in order to make tolerance to glyphosate (2007), Plant Cell Rep., 26, 95-104.
[Vaithanomsat 2007a] Vaithanomsat, P.; Brown, K.A. Isolation and mutation of recombinant EPSP synthase from pathogenic bacteria Pseudomonas aeruginosa (2007), Proc. Biochem., 42, 592-598.
[Dun 2007] Dun, B.Q.; Wang, X.J.; Lu, W.; Zhao, Z.L.; Hou, S.N.; Zhang, B.M.; Li, G.Y.; Evans, T.C.; Xu, M.Q.; Lin, M. Reconstitution of glyphosate resistance from a split 5-enolpyruvyl shikimate 3-phosphate synthase gene in Escherichia coli and transgenic tobacco (2007), Appl. Environ. Microbiol., 73, 7997-8000.
[Funke 2007] Funke, T.; Healy-Fried, M.L.; Han, H.; Alberg, D.G.; Bartlett, P.A.; Schoenbrunn, E. Differential inhibition of class I and class II 5-enolpyruvylshikimate 3-phosphate synthases by tetrahedral reaction intermediate analogues (2007), Biochemistry, 46, 13344-13351.
[Marques 2008] Marques, M.R.; Vaso, A.; Neto, J.R.; Fossey, M.A.; Oliveira, J.S.; Basso, L.A.; dos Santos, D.S.; de Azevedo Junior, W.F.; Palma, M.S. Dynamics of glyphosate-induced conformational changes of Mycobacterium tuberculosis 5-enolpyruvylshikimate-3-phosphate synthase (EC 2.5.1.19) determined by hydrogen-deuterium exchange and electrospray mass spectrometry (2008), Biochemistry, 47, 7509-7522.
[Haghani 2008] Haghani, K.; Salmanian, A.H.; Ranjbar, B.; Zakikhan-Alang, K.; Khajeh, K. Comparative studies of wild type Escherichia coli 5-enolpyruvylshikimate 3-phosphate synthase with three glyphosate-insensitive mutated forms: activity, stability and structural characterization (2008), Biochim. Biophys. Acta, 1784, 1167-1175.
[de Souza 2008] de Souza, A.X.; SantAnna, C.M. 5-Enolpyruvylshikimate-3-phosphate synthase: determination of the protonation state of active site residues by the semiempirical method (2008), Bioorg. Chem., 36, 113-120.
[Liang 2008] Liang, A.; Sha, J.; Lu, W.; Chen, M.; Li, L.; Jin, D.; Yan, Y.; Wang, J.; Ping, S.; Zhang, W.; Wang, Y.; Lin, M. A single residue mutation of 5-enoylpyruvylshikimate 3-phosphate synthase in Pseudomonas stutzeri enhances resistance to the herbicide glyphosate (2008), Biotechnol. Lett., 30, 1397-1401.
[Marques 2007] Marques, M.R.; Pereira, J.H.; Oliveira, J.S.; Basso, L.A.; de Azevedo, W.F.; Santos, D.S.; Palma, M.S. The inhibition of 5-enolpyruvylshikimate 3-phosphate synthase as a model for development of novel antimicrobials (2007), Curr. Drug Targets, 8, 445-457.
[Healy-Fried 2007] Healy-Fried, M.L.; Funke, T.; Priestman, M.A.; Han, H.; Schoenbrunn, E. Structural basis of glyphosate tolerance resulting from mutations of Pro101 in Escherichia coli 5-enolpyruvylshikimate 3-phosphate synthase (2007), J. Biol. Chem., 282, 32949-32955.
[Vande Berg 2008] Vande Berg, B.J.; Hammer, P.E.; Chun, B.L.; Schouten, L.C.; Carr, B.; Guo, R.; Peters, C.; Hinson, T.K.; Beilinson, V.; Shekita, A.; Deter, R.; Chen, Z.; Samoylov, V.; Bryant, C.T.; Stauffer, M.E.; Eberle, T.; Moellenbeck, D.J.; Carozzi, N.B.; Koziel, M.G.; Duck, N.B. Characterization and plant expression of a glyphosate-tolerant enolpyruvylshikimate phosphate synthase (2008), Pest Manag. Sci., 64, 340-345.
[Vaithanomsat 2007b] Vaithanomsat, P.; Brown, K.A. Isolation and mutation of recombinant EPSP synthase from pathogenic bacteria Pseudomonas aeruginosa (2007), Process Biochem., 42, 592-598.
[Berti 2009] Berti, P.J.; Chindemi, P. Catalytic residues and an electrostatic sandwich that promote enolpyruvyl shikimate 3-phosphate synthase (AroA) catalysis (2009), Biochemistry, 48, 3699-3707.
[Song 2009] Song, X.; Munns, K.; Qiang, S.; Blackshaw, R.; Sharma, R. Detection and quantification of 5 enolpyruvylshikimate-3-phosphate synthase (cp4 epsps) upon Brassica napus x Brassica juncea outcrossing using real-time PCR (2009), Eur. Food Res. Technol., 228, 939-944.
[Funke 2009] Funke, T.; Yang, Y.; Han, H.; Healy-Fried, M.; Olesen, S.; Becker, A.; Schoenbrunn, E. Structural basis of glyphosate resistance resulting from the double mutation Thr97 Ile and Pro101 Ser in 5-enolpyruvylshikimate-3-phosphate synthase from Escherichia coli (2009), J. Biol. Chem., 284, 9854-9860.
[Li 2009] Li, L.; Lu, W.; Han, Y.; Ping, S.; Zhang, W.; Chen, M.; Zhao, Z.; Yan, Y.; Jiang, Y.; Lin, M. A novel RPMXR motif among class II 5-enolpyruvylshikimate-3-phosphate synthases is required for enzymatic activity and glyphosate resistance (2009), J. Biotechnol., 144, 330-336.
[Herouet-Guicheney 2009] Herouet-Guicheney, C.; Rouquie, D.; Freyssinet, M.; Currier, T.; Martone, A.; Zhou, J.; Bates, E.E.; Ferullo, J.M.; Hendrickx, K.; Rouan, D. Safety evaluation of the double mutant 5-enol pyruvylshikimate-3-phosphate synthase (2mEPSPS) from maize that confers tolerance to glyphosate herbicide in transgenic plants (2009), Regul. Toxicol. Pharmacol., 54, 143-153.
[Tian 2011] Tian, Y.S.; Xu, J.; Xiong, A.S.; Zhao, W.; Fu, X.Y.; Peng, R.H.; Yao, Q.H. Improvement of glyphosate resistance through concurrent mutations in three amino acids of the Ochrobactrum 5-enopyruvylshikimate-3-phosphate synthase (2011), Appl. Environ. Microbiol., 77, 8409-8414.
[Tian 2012a] Tian, Y.S.; Xu, J.; Xiong, A.S.; Zhao, W.; Gao, F.; Fu, X.Y.; Peng, R.H.; Yao, Q.H. Functional characterization of Class II 5-enopyruvylshikimate-3-phosphate synthase from Halothermothrix orenii H168 in Escherichia coli and transgenic Arabidopsis (2012), Appl. Microbiol. Biotechnol., 93, 241-250.
[Zhou 2012] Zhou, C.; Tian, Y.; Xu, Z.; Zhao, W.; Chen, C.; Bao, W.; Bian, L.; Cai, R.; Wu, A. Identification of a new gene encoding 5-enolpyruvylshikimate-3-phosphate synthase using genomic library construction strategy (2012), Mol. Biol. Rep., 39, 10939-47.
[Peng 2012] Peng, R.H.; Tian, Y.S.; Xiong, A.S.; Zhao, W.; Fu, X.Y.; Han, H.J.; Chen, C.; Jin, X.F.; Yao, Q.H. A novel 5-enolpyruvylshikimate-3-phosphate synthase from Rahnella aquatilis with significantly reduced glyphosate sensitivity (2012), PLoS ONE, 7, e39579.
[Tian 2012b] Tian, Y.; Xu, J.; Han, J.; Zhao, W.; Fu, X.; Peng, R.; Yao, Q. Complementary screening, identification and application of a novel class II 5-enopyruvylshikimate-3-phosphate synthase from Bacillus cereus (2012), World J. Microbiol. Biotechnol., 29, 549-557.
[Sutton 2016] Sutton, K.A.; Breen, J.; Russo, T.A.; Schultz, L.W.; Umland, T.C. Crystal structure of 5-enolpyruvylshikimate-3-phosphate (EPSP) synthase from the ESKAPE pathogen Acinetobacter baumannii (2016), Acta Crystallogr. Sect. F, 72, 179-187.
[Zhang 2014] Zhang, Y.; Yi, L.; Lin, Y.; Zhang, L.; Shao, Z.; Liu, Z. Characterization and site-directed mutagenesis of a novel class II 5-enopyruvylshikimate-3-phosphate (EPSP) synthase from the deep-sea bacterium Alcanivorax sp. L27 (2014), Enzyme Microb. Technol., 63, 64-70.
[Xing 2014] Xing, X.J.; Tian, Y.S.; Peng, R.H.; Xu, J.; Zhao, W.; Yao, Q.H.; Sun, S. Functional characterization of 5-enopyruvylshikimate-3-phosphate synthase from Alkaliphilus metalliredigens in transgenic Arabidopsis (2014), J. Microbiol. Biotechnol., 24, 1421-1426.
[Yi 2015] Yi, S.; Wu, G.; Lin, Y.; Hu, N.; Liu, Z. Characterization of a new type of glyphosate-tolerant 5-enolpyruvyl shikimate-3-phosphate synthase from Isoptericola variabilis (2015), J. Mol. Catal. B, 111, 1-8.
[Forlani 2015] Forlani, G.; Bertazzini, M.; Barillaro, D.; Rippka, R. Divergent properties and phylogeny of cyanobacterial 5-enol-pyruvyl-shikimate-3-phosphate synthases: evidence for horizontal gene transfer in the Nostocales (2015), New Phytol., 205, 160-171.
[Wright 2016] Wright, A.A.; Molin, W.T.; Nandula, V.K. Distinguishing between weedy Amaranthus species based on intron one sequences from the 5-enolpyruvylshikimate-3-phosphate synthase (EPSPS) gene (2016), Pest Manag. Sci., 72, 2347-2354.
[Tian 2013] Tian, Y.S.; Xu, J.; Peng, R.H.; Xiong, A.S.; Xu, H.; Zhao, W.; Fu, X.Y.; Han, H.J.; Yao, Q.H. Mutation by DNA shuffling of 5-enolpyruvylshikimate-3-phosphate synthase from Malus domestica for improved glyphosate resistance (2013), Plant Biotechnol. J., 11, 829-838.
[Yu 2015] Yu, Q.; Jalaludin, A.; Han, H.; Chen, M.; Sammons, R.D.; Powles, S.B. Evolution of a double amino acid substitution in the 5-enolpyruvylshikimate-3-phosphate synthase in Eleusine indica conferring high-level glyphosate resistance (2015), Plant Physiol., 167, 1440-1447.
[Yi 2016] Yi, S.Y.; Cui, Y.; Zhao, Y.; Liu, Z.D.; Lin, Y.J.; Zhou, F. A novel naturally occurring class I 5-enolpyruvylshikimate-3-phosphate synthase from Janibacter sp. confers high glyphosate tolerance to rice (2016), Sci. Rep., 6, 19104.
[Wang 2014] Wang, L.; Peng, R.; Tian, Y.; Han, J.; Zhao, W.; Wang, B.; Liu, M.; Yao, Q. Characterization of a class II 5-enopyruvylshikimate-3-phosphate synthase with high tolerance to glyphosate from Sinorhizobium fredii (2014), World J. Microbiol. Biotechnol., 30, 2967-2973.
[Tan 2020] Tan, X.L.; Othman, R.Y.; Teo, C.H. Isolation and functional characterization of 5-enolpyruvylshikimate 3-phosphate synthase gene from glyphosate-tolerant Pseudomonas nitroreducens strains FY43 and FY47 (2020), 3 Biotech, 10, 183 .
[Light 2016] Light, S.H.; Krishna, S.N.; Minasov, G.; Anderson, W.F. An unusual cation-binding site and distinct domain-domain interactions distinguish class II enolpyruvylshikimate-3-phosphate synthases (2016), Biochemistry, 55, 1239-1245 .
[Liu 2018a] Liu, F.; Cao, Y. Expression of the 5-enoylpyruvylshikimate-3-phosphate synthase domain from the Acremonium sp. aroM complex enhances resistance to glyphosate (2018), Biotechnol. Lett., 40, 855-864 .
[Yu 2019] Yu, J.; Zhang, Y.; Ning, S.; Ye, Q.; Tan, H.; Chen, R.; Bu, Q.; Zhang, R.; Gong, P.; Ma, X.; Zhang, L.; Wei, D. Molecular cloning and metabolomic characterization of the 5-enolpyruvylshikimate-3-phosphate synthase gene from Baphicacanthus cusia (2019), BMC Plant Biol., 19, 485 .
[Wang 2019] Wang, L.; Peng, R.; Tian, Y.; Gao, J.; Wang, B.; Yao, Q. A thermostable 5-enolpyruvylshikimate-3-phosphate synthase from Thermotoga maritima enhances glyphosate tolerance in Escherichia coli and transgenic Arabidopsis (2019), Extremophiles, 23, 659-667 .
[Matthews 2017] Matthews, B.A.; Launis, K.L.; Bauman, P.A.; Juba, N.C. Double-mutated 5-enol pyruvylshikimate-3-phosphate synthase protein expressed in MZHG0JG corn (Zea mays L.) has no impact on toxicological safety and nutritional composition (2017), J. Agric. Food Chem., 65, 8459-8465 .
[Liu 2018b] Liu, F.; Cao, Y.P. Improvement of glyphosate resistance through concurrent mutations in three amino acids of the Pantoea sp. 5-enolpyruvylshikimate-3-phosphate synthase (2018), J. Microbiol. Biotechnol., 28, 1384-1390 .
[Xie 2018] Xie, M.; Muchero, W.; Bryan, A.C.; Yee, K.; Guo, H.B.; Zhang, J.; Tschaplinski, T.J.; Singan, V.R.; Lindquist, E.; Payyavula, R.S.; Barros-Rios, J.; Dixon, R.; Engle, N.; Sykes, R.W.; Davis, M.; Jawdy, S.S.; Gunter, L.E.; Thompson, O.; DiFazio, S.P.; Evans, L.M.; Winkeler, K.; Collins, C.; Schmutz, J.; Guo, H. A 5-enolpyruvylshikimate 3-phosphate synthase functions as a transcriptional repressor in Populus (2018), Plant Cell, 30, 1645-1660 .
[Nasr Ramzi 2020] Nasr Ramzi, S.; Sohani, M.; Shirzadian-Khorramabad, R.; Asghari, J.; Amininasab, M. Enhancement of glyphosate tolerance in rice (Oryza sativa L.) through mutation induction in EPSPS (5-enolpyruvylshikimate-3-phosphate synthase) (2020), Plant Gene, 22, 100225 .
[Yi 2018] Yi, D.; Ma, L.; Lin, M.; Li, C. Development of glyphosate-resistant alfalfa (Medicago sativa L.) upon transformation with the GR79Ms gene encoding 5-enolpyruvylshikimate-3-phosphate synthase (2018), Planta, 248, 211-219 .
[Yang 2017a] Yang, X.; Beres, Z.T.; Jin, L.; Parrish, J.T.; Zhao, W.; Mackey, D.; Snow, A.A. Effects of over-expressing a native gene encoding 5-enolpyruvylshikimate-3-phosphate synthase (EPSPS) on glyphosate resistance in Arabidopsis thaliana (2017), PLoS ONE, 12, e0175820 .
[Yang 2017b] Yang, X.; Li, L.; Jiang, X.; Wang, W.; Cai, X.; Su, J.; Wang, F.; Lu, B.R. Genetically engineered rice endogenous 5-enolpyruvoylshikimate-3-phosphate synthase (epsps) transgene alters phenology and fitness of crop-wild hybrid offspring (2017), Sci. Rep., 7, 6834 .